Cyclandelate (JAN/USP/INN)
KEGG drug D00286
Also called: Cyclospasmol (TN)

## Properties
- Formula: C17H24O3
- Exact mass: 276.1725
- Mol weight: 276.37

## Efficacy
- Vasodilator

## Classification
- Anatomical Therapeutic Chemical (ATC) classification > C CARDIOVASCULAR SYSTEM > C04 PERIPHERAL VASODILATORS > C04A PERIPHERAL VASODILATORS > C04AX Other peripheral vasodilators > C04AX01 Cyclandelate

## Comment
- ATC code: C04AX01

## Cross-references
- CAS: 456-59-7
- PubChem: 7847352
- LigandBox: D00286
- NIKKAJI: J2.048F
